Pathway figure: APC activity is decreased under nutrient conditions, and increased when nutrients are limiting
Paper: Activating the Anaphase Promoting Complex to Enhance Genomic Stability and Prolong Lifespan. Troy A. A. Harkness. Int J Mol Sci. 2018 Jul;19(7):1888. PMC6073722, F3
Text mining of the figure suggests these Homo sapiens genes: CDC27, CDC16, ELP3, SKP2, CDC23, APCS, CDC34, SIRT2, APC, CDH1

Caption: APC activity is decreased under nutrient conditions, and increased when nutrients are limiting. Inhibition of APC activity by glucose is mediated by the Ras/PKA pathway [,,,]. Recent work suggests that this is accomplished by driving the activity of the SCF ubiquitin ligase by the phosphorylation and activation of the SCF E2 component Cdc34 by the nutrient response kinases PKA and Sch9 (AKT/S6K) []. This could mediate APC inhibition, as it has been shown that the SCF targets the degradation of CDH1 during mitosis [,]. Our unpublished data also reveals that Sch9 likely inhibits Fkh1 function, and the subsequent induction of the stress pathways. Upon encountering stress, SIRT2 deacetylates and activates FOXO proteins [], and in yeast, Sir2 physically associates with Fkh1 to facilitate inhibition of CLB2 transcription in late M/G1 []. Fkh1 transcribes stress response genes (depicted by a a blue shaded “Tr”), including SNF1, which encodes the catalytic component of the SNF1 kinase, the yeast AMPK [,]. FOXO and AMPK interact across evolutionary boundaries to deal with stress [,,]. The SNF1 kinase then enters the nucleus and inhibits the glucose responsive repressor Mig1, which represses the expression of the APC subunits APC4 and APC9 under nutrient conditions []. DNA repair is likely mediated, at least in part, by the APC, which controls the deposition and modification of histones during mitosis, which plays a pivotal role in DNA repair [,,,,,]. Inhibition of SCF-Cdc34 following APC activation is accomplished in two ways: first, the APC targets the SCF F-box protein Skp2 for degradation in G1 [,], and second, our unpublished data shows that the APC targets Sch9 for degradation once nutrients are depleted. Preliminary unpublished data is shown using dashed lines.
